Target family: ABCC subfamily
Class: transporter

Members:
- ABCC1: ABCC1 (ATP binding cassette subfamily C member 1 (ABCC1 blood group))
- ABCC2: ABCC2 (ATP binding cassette subfamily C member 2)
- ABCC3: ABCC3 (ATP binding cassette subfamily C member 3)
- ABCC4: ABCC4 (ATP binding cassette subfamily C member 4 (PEL blood group))
- ABCC5: ABCC5 (ATP binding cassette subfamily C member 5)
- ABCC6: ABCC6 (ATP binding cassette subfamily C member 6)
- ATP-binding cassette, sub-family C (CFTR/MRP), member 8: ABCC8 (ATP binding cassette subfamily C member 8)
- ABCC9: ABCC9 (ATP binding cassette subfamily C member 9)
- ABCC10: ABCC10 (ATP binding cassette subfamily C member 10)
- ABCC11: ABCC11 (ATP binding cassette subfamily C member 11)
- ABCC12: ABCC12 (ATP binding cassette subfamily C member 12)